Naringenin prevents acute and chronic CCl4-induced liver damage
Beneficial effects of naringenin in liver diseases: Molecular mechanisms. Erika Hernández-Aquino, et al. World J Gastroenterol. 2018 Apr 28;24(16):1679-1707. PMC5922990, F6

Naringenin prevents acute and chronic CCl4-induced liver damage. Carbon tetrachloride (CCl4) is activated by CYP2E1, CYP2B1, CYP2B2, and CYP3A (CYP) to form the trichloromethyl radical (CCl3•); then, it reacts with the oxygen-forming trichloromethylperoxy radical (CCl3OO•). The CCl3OO• initiates lipid peroxidation (LP), free radical (R•) generation, and imbalance of the endogenous antioxidant system formed by superoxide dismutase (SOD), catalase (CAT), glutathione peroxidase (GPx), glutathione (GSH), heme oxygenase (OH-1), NADPH quinone oxidoreductase (NQO1) and nuclear factor-erythroid 2 related factor 2 (Nrf2). Naringenin prevents CCl4 metabolism, LP and imbalance of the antioxidant system. Naringenin also prevents increased levels of alkaline phosphatase (AP), aspartate aminotransferase (AST), alanine aminotransaminase (ALT), and γ-glutamyl transferase (GGT). On the other hand, CCl4 increases intrinsic and extrinsic apoptosis pathways in hepatocytes; however, naringenin prevents CYPc release, as well as BCL2-associated X protein (Bax), BCL2-antagonist/killer 1 (Bak), Caspase 3 (Cas3) and Caspase 9 (Cas9) elevation, a protein related with the intrinsic pathway. For the extrinsic apoptosis pathway, naringenin prevents Fas and Fas ligand (FasL) increases produced by CCl4 administration. During CCl4-induced fibrosis, there is a proinflammatory environment generated by Kupffer cells and HSCs. The NF-κB pathway starts when TLRs are activated; then, intermediates are activated leading to inhibitor κB (IKB) phosphorylation by IκB kinase (IKK) and NF-κB release. NF-κB regulates inflammatory protein expression, including tumor necrosis factor-alpha (TNF-α), interleukin-6 (IL-6), cyclooxygenase-2 (COX-2), interleukin-1 (IL-1) and inducible nitric oxide synthase (iNOS), while naringenin maintains normal levels of these proteins during CCl4-induced liver damage. Transforming growth factor-β (TGF-β) activates receptor-activated Smad3 (Smad3), leading to transcriptional induction of α-smooth muscle actin (α-SMA), connective tissue growth factor (CTGF), and collagen-1 (Col-1). Moreover, Smad3 is also activated by JNK via linker domain phosphorylation. Naringenin prevents Smad3 activation and α-SMA, CTGF, and Col-1 elevation because it inhibits TGF-β elevation and JNK activation. Metalloproteases (MMPs) cleave extra cellular matrix (ECM) proteins, favoring TGF-β release as well as HSC migration to other sites, increasing fibrosis development; naringenin prevents MMPs elevation. On the other hand, CCl4 decreases Smad7 protein levels; this protein inhibits the TGF-β signaling pathway by TGF-β receptor I (TβRI) ubiquitination, but nevertheless, naringenin maintains normal levels of Smad7 during CCl4 treatment.

Possible Homo sapiens genes, matched automatically to the figure's text: SMAD7, FADD, SMAD3, BAX, KEAP1, SMAD4, CAT, MAF
